OptFlux repository model AraGEM: Benzoate degradation via hydroxylation
Organism: Arabidopsis thaliana
5 reactions and 2 genes.

1. threonine aldolase family protein (R00750_c), EC 4.1.3.39
   Acetaldehyde + Pyruvate_c <-> 4-Hydroxy-2-oxopentanoate  (cytosol)

2. acetyl-CoA C-acyltransferase, putative / 3-ketoacyl-CoA thiolase, putative (R00829_c), EC 2.3.1.174
   CoA_c + 3-Oxoadipyl-CoA -> Succinyl-CoA + Acetyl-CoA  (cytosol)

3. omega-3 fatty acid desaturase, chloroplast (FAD7) (FADD) (R01303_c), EC 1.14.99.-
   4-Hydroxybenzoate + Acceptor + H2O_c -> 4-Hydroxybenzaldehyde + Reduced acceptor + Oxygen_c  (cytosol)
   Genes: PDS3 [AT4G14210]

4. enoyl-CoA hydratase/isomerase family (R03966_c), EC 5.3.2.-
   2-Hydroxymuconate -> (Z)-5-Oxohex-2-enedioate  (cytosol)

5. 2,3-biphosphoglycerate-independent phosphoglycerate mutase family protein / phosphoglyceromutase family protein (R04223_c), EC 4.1.1.-
   (Z)-5-Oxohex-2-enedioate + H2O_c -> 4-Hydroxy-2-oxopentanoate + CO2_c  (cytosol)
   Genes: AT4G09520

Genes: PDS3, AT4G09520